LPS lipid A biosynthesis in Burkholderia pseudomallei (strain K96243)

Class: Bacterial outer membrane biogenesis

Member: Bifunctional protein GlmU, gene glmU (BPSL0313), UniProt Q63Y75, EC 2.7.7.23, 2.3.1.157
  alpha-D-glucosamine 1-phosphate + acetyl-CoA = N-acetyl-alpha-D-glucosamine 1-phosphate + CoA + H(+) [RHEA:13725]
  N-acetyl-alpha-D-glucosamine 1-phosphate + UTP + H(+) = UDP-N-acetyl-alpha-D-glucosamine + diphosphate [RHEA:13509]
  Cofactors: Mg(2+)
  Location: Cytoplasm
  Function: Catalyzes the last two sequential reactions in the de novo biosynthetic pathway for UDP-N-acetylglucosamine (UDP-GlcNAc). The C-terminal domain catalyzes the transfer of acetyl group from acetyl coenzyme A to glucosamine-1-phosphate (GlcN-1-P) to produce N-acetylglucosamine-1-phosphate (GlcNAc-1-P), which is converted into UDP-GlcNAc by the transfer of uridine 5-monophosphate (from uridine 5-triphosphate), a reaction catalyzed by the N-terminal domain.
  Evidence for the pathway: by sequence model
Member: Lipid-A-disaccharide synthase, gene lpxB (BPSL2146), UniProt Q63T25, EC 2.4.1.182
  a lipid X + a UDP-2-N,3-O-bis[(3R)-3-hydroxyacyl]-alpha-D-glucosamine = a lipid A disaccharide + UDP + H(+) [RHEA:67828]
  Evidence for the pathway: by sequence model
Member: UDP-3-O-acylglucosamine N-acyltransferase, gene lpxD (BPSL2149), UniProt Q63T22, EC 2.3.1.191
  a UDP-3-O-[(3R)-3-hydroxyacyl]-alpha-D-glucosamine + a (3R)-hydroxyacyl-[ACP] = a UDP-2-N,3-O-bis[(3R)-3-hydroxyacyl]-alpha-D-glucosamine + holo-[ACP] + H(+) [RHEA:53836]
  Function: Catalyzes the N-acylation of UDP-3-O-acylglucosamine using 3-hydroxyacyl-ACP as the acyl donor. Is involved in the biosynthesis of lipid A, a phosphorylated glycolipid that anchors the lipopolysaccharide to the outer membrane of the cell.
  Evidence for the pathway: by sequence model
